# (Gal)4 (GlcNAc)5 (LFuc)1 (Man)3 (Neu5Ac)2 (Asn)1
KEGG glycan G04382

Properties
* Mass: 2879.6 (Asn)
* Composition: (Gal)4 (GlcNAc)5 (LFuc)1 (Man)3 (Neu5Ac)2 (Asn)1

Cross-references
* CCSD
* GlyTouCan: G32592IB
* JCGGDB: JCGG-STR029048
